emodin-6-O-glucoside
Mus musculus, Comparative Toxicogenomics Database, MeSH C583240

Emodin-6-O-glucoside results in decreased secretion of protein:
- Hmgb1 (PMID 23146691)

Effects on cell and tissue processes:
- emodin-6-O-glucoside inhibits the reaction [HMGB1 protein affects positive regulation of inflammatory response], in Peritoneal Cavity, Leukocytes (PMID 23146691)
- emodin-6-O-glucoside inhibits the reaction [HMGB1 protein affects positive regulation of leukocyte migration], in Peritoneal Cavity, Leukocytes (PMID 23146691)
